Protein: S100A4 (S100 calcium binding protein A4)
Species: Homo sapiens
Database: PhosphoSitePlus regulatory sites
Protein type: Calcium-binding; Cell development/differentiation
UniProt: P26447

Modified sites with a known effect (2):
- K22 sumoylation: TFHKYSGkEGDKFKL | domain S_100 | function: intracellular localization | process: transcription, induced | PMID 20685652
- K96 sumoylation: FFEGFPDkQPRKK__ | function: intracellular localization | process: transcription, induced | PMID 20685652
